Acinar cell-specific C complex
Mus musculus, CORUM

The association with PBX and MEIS partners controls the nature of the transcriptional activity of the organ-specific PDX1 transcription factor in exocrine versus endocrine cells.

Synonyms: Pdx1-Pbx1b-Meis2 complex
Functions: positive regulation of transcription, DNA-templated; pancreas development; nucleus
Cell line: pancreas
Purification: electrophoretic mobility supershift assay
Reference: PMID 9710595

Subunits (3):
- Meis2 (Meis homeobox 2): Homeobox protein Meis2
- Pdx1 (pancreatic and duodenal homeobox 1): Pancreas/duodenum homeobox protein 1
- Pbx1 (pre B cell leukemia homeobox 1): Pre-B-cell leukemia transcription factor 1
